Pyruvate kinase PKLR (Aldose 1-epimerase, Solyc02g087800.2, UniProt K4BBT6)

Organism: not recorded
Copies in the complex: 4

Function
Converts alpha-aldose to the beta-anomer.

Reactions catalysed
Adenosine triphosphate + Pyruvic acid <=> Adenosine diphosphate + Phosphoenolpyruvic acid